Curated chemical-gene interactions, Comparative Toxicogenomics Database
Organism: Fundulus grandis

The compound affects the expression of mRNA:
- ABCF1, ACACA, ACADVL, ACTA1, ACTA2, ACVR1, AHR, AK1, ALDH6A1, ALDH9A1, ALDOB, ANXA11, AP1M1, API5, APOC1, AQP1, ARNT2, ASPA, ATG4C, ATP1A1, ATP2A1, ATP5ME, ATP5PD, ATP5PO, B4GALT3, BCKDHA, BCKDHB, C4B, CAPN1, CAVIN4, CCDC103, CCL24, CCT8, CDC37, CDH26, CDK13, CFAP47, CFB, CFP, CKM, CLDN4, CNPY1, COL1A1, COPA, COX17, COX6B1, COX7C, COX8A, CRYGN1, CSTB, CSTF2, CTSV, CTSZ, CYP2C70, CYP2D9, CYP2J2, DAPL1, DDIT4, DDX3X, DDX59, DES, DLD, DLST, ECE1, EEF1D, EEF2, EEPD1, EIF3C, EIF3I, EIF4EBP3L, ENDOU, F2, FABP3, FABP7, FASN, FBLN1, FGFR1, FKBP3, FKTN, FMO5, FZD5, G6PC1, GBF1, GCDH, GET4, GNA11, GNB1, GRB2, GRK3, GSK3A, GSN, GZMB, HMOX1, HSD17B10, HSPA9, HSPE1, IDH2, IFRD1, ITGA8, ITIH3, JUNB, KCTD12, KRT18, LDHB, LIPC, LOX, LRRC2, LTA4H, LYG2, MAPK12A, MCAM, MCL1, MECR, MED14, MGST3, MIP, MMP13, MRPS18C, MYH10, MYL6, MYLK, NACA, NAPEPLD, NCL, ND2, NDUFA12, NDUFA3, NDUFB10, NDUFB5, NDUFC2, NDUFS4, NDUFS5, NDUFS6, NDUFV2, NIF3L1, NKAP, NOB1, NPM1, OAZ1B, PABPC1, PABPC4, PAFAH2, PCK2, PGK1, PKM, PLEKHF2, PLOD3, PNP, POLR2L, PON3 (PMID 25208076)
- PPFIBP1, PRELID1, PROS1, PSMD13, PTEN, RAB3GAP1, RAP1GDS1, RBM4.1, RBP1, RBPMS2, RORA, RPL10L, RPL19, RPL3, RPS15, RPS27, RRM1, RUVBL1, RWDD4A, SARAF, SASS6, SBK1, SEC61A1, SELE, SLC12A1, SLC1A3, SLC25A25, SLC25A3, SLC2A9, SMC1A, SNRPE, SRPRA, SST, STEAP4, SUMO2, SURF2, SURF4, TCN2, TGFB3, TIMM23, TMEM42, TNNC1, TNNC2, TNNI3K, TOB1, TRIM16, TSC22D3, TUBA3E, TVP23B, TXLNB, TXNRD3, UQCRB, VCL, VWF, WDR1, XBP1, ZFP146, ZFP36L1 (PMID 25208076)

The compound results in increased expression of mRNA:
- ABCC2, ADCY1, ALAS1, ATG4D, CAMK1, CEP170B, CLDN2, CYB5A, CYP1A1, CYP1B1, DIO1, DKK3, DRD3, EPHB2, ESRRG, FARSB, FOXC1, GINM1, GPR146, HIF1A, INHA, IPO7, ITSN1, MRPL48, NADK, NBR1, OLFML2A, PCBD1, PFKM, PGAM2, RXFP2, SCN2B, SLC35D1, SPOCK3, SSR3, SYNCRIP, TMEM128, TMOD4, UGT1A7, UGT2A1, UGT2B17 (PMID 25208076)

The compound results in decreased expression of mRNA:
- ARIH1, ATP1B1, ATP5F1A, CCDC69, CLINT1, CTDSP1, CTNNAL1, CTNNB1, DNAJC21, KLF15, NDUFS1, NLRP12, NR1D1, PPM1A, PRKX, PTP4A2, RHOA, SRPK1 (PMID 25208076)

Effects on cell and tissue processes:
- the compound results in increased cellular response to toxic substance, in Gills (PMID 25208076)
- the compound results in increased cellular response to toxic substance, in Liver (PMID 25208076)
- the compound results in increased positive regulation of DNA damage response, signal transduction by p53 class mediator, in Liver (PMID 25208076)
- the compound results in increased positive regulation of response to DNA damage stimulus, in Gills (PMID 25208076)
- the compound results in decreased positive regulation of RNA metabolic process, in Gills (PMID 25208076)
- the compound results in increased xenobiotic metabolic process, in Gills (PMID 25208076)
- the compound results in increased xenobiotic metabolic process, in Liver (PMID 25208076)

Compound: Water Pollutants, Chemical (MeSH D014874)
